Predicted targets of host miRNA responsive to HSV-1 infection
Global MicroRNA Profiling of HSV-1 Infected Cornea Identifies miR-329 as a Novel Regulator of Virus Infection. Pankaj Sharma, et al. Invest Ophthalmol Vis Sci. 2025 Feb;66(2). PMC11878248, F2

Predicted targets of host miRNA responsive to HSV-1 infection. (A) Targets of mice miRNAs miR-184-3p, let7d-5p, and miR-329 in toll-like receptor pathway. (B) Targets of the said miRNAs in anti-viral interferon pathway. All these targets were identified through IPA's miRNA Target Filter Analysis. These potential mRNA targets are moderately predicted, or highly predicted or experimentally validated. Target genes are highlighted in various colors specific to miRNA

Automatic matches of the figure's words to Homo sapiens gene names (unchecked): 100187907, TRA, SOCS1, PTPN2
